Pathway figure: Isolevuglandins as mediators of disease and the development of dicarbonyl scavengers as pharmaceutical interventions
Paper: Isolevuglandins as mediators of disease and the development of dicarbonyl scavengers as pharmaceutical interventions. Sean D. Davies, et al. Pharmacol Ther. ;205:107418-107418. PMC7495735, F17

Caption: Increased oxidative stress in antigen presenting cells (APCs) leads to increased formation of isolevuglandins. This leads to activation APC leading to production of proinflammatory cytokines IL-1B, IL-6 and IL-23. These APC activate T cells to proliferated and produce cytokines that promote hypertension and obesity.
